Curated chemical-gene interactions, Comparative Toxicogenomics Database
Organism: Rattus norvegicus

The compound results in increased activity of protein:
- Casp3, Casp8, Casp9 (PMID 34655687)

Effects on cell and tissue processes:
- the compound results in increased apoptotic process, in Hepatocytes, Cells, Cultured (PMID 34655687)
- the compound affects ATP metabolic process, in Hepatocytes, Cells, Cultured, Intracellular Space (PMID 34655687)
- [the compound affects ATP metabolic process] which results in decreased abundance of Adenosine Triphosphate, in Hepatocytes, Cells, Cultured, Intracellular Space (PMID 34655687)
- 1-aminobenzotriazole promotes the reaction [the compound results in decreased cellular metabolic process], in Hepatocytes, Cells, Cultured (PMID 34655687)
- the compound results in decreased cellular metabolic process, in Hepatocytes, Cells, Cultured (PMID 34655687)
- Ketoconazole promotes the reaction [the compound results in decreased cellular metabolic process], in Hepatocytes, Cells, Cultured (PMID 34655687)
- Metyrapone inhibits the reaction [the compound results in decreased cellular metabolic process], in Hepatocytes, Cells, Cultured (PMID 34655687)
- Quinidine promotes the reaction [the compound results in decreased cellular metabolic process], in Hepatocytes, Cells, Cultured (PMID 34655687)
- the compound results in increased detection of oxidative stress, in Hepatocytes, Cells, Cultured (PMID 34655687)
- [the compound results in increased detection of oxidative stress] which results in decreased abundance of Glutathione, in Hepatocytes, Cells, Cultured (PMID 34655687)
- the compound results in increased necrotic cell death, in Hepatocytes, Cells, Cultured (PMID 34655687)
- the compound affects regulation of mitochondrial membrane potential, in Hepatocytes, Cells, Cultured, Mitochondria (PMID 34655687)

Compound: 4-fluoromethamphetamine (MeSH C000720747)
